Automatic matches of the figure's words to Homo sapiens gene names (unchecked): KRAS, HRAS, NRAS, CD36, FAT1, SPACA9, SPG21, PIK3CA, PIK3CB, PIK3CD, PIK3CG, PIK3R3, PIK3R4, PIK3R5, PIK3R6, PIK3R1, PIK3R2, ACE2, MAPK1, MAPK3, MAPK11, MAPK12, MAPK13, MAPK14, MAPK8, MAPK9, MAPK10, EDN1, ZHX2, ARAF, BRAF, RAF1

Caption: Inflammation linked to elevated insulin concentrations via portal circulation is one hypothesis that may help explain why patients with diabetes likely than others to develop extreme types of coronavirus disease 2019 diabetic patients[,]. The angiotensin converting enzyme (ACE) Protein is used by the severe acute respiratory syndrome coronavirus 2 to enter the host. The pathogenesis of diabetes is linked to hyperactivity of the renin-angiotensin system (RAS) pathway caused by increased reactive oxygen species (ROS). In order to maintain insulin secretion, ACE2 can modulate blood flow and morphology in the islets. A higher level of circulating insulin changes the balance from vasodilator to vasoconstrictor effects, disrupting cardiovascular homeostasis and increasing the risk of thromboembolism and multiple organ failure. COVID-19: Coronavirus disease 2019; MAPK: Mitogen activated protein kinase. Citation: Shah P, Lueschen N, Ardestani A, Oberholzer J, Olerud J, Carlsson PO, Maedler K. Angiopoetin-2 Signals Do Not Mediate the Hypervascularization of Islets in Type 2 Diabetes. PLoS One 2016; 11: e0161834. Copyright© The Authors 2016. Published by Open Access Article. Muniyappa R, Montagnani M, Koh KK, Quon MJ. Cardiovascular actions of insulin. Endocr Rev 2007; 28: 463-491. Copyright© The Authors 2007. Published by Oxford University Press.
Paper: Diabetes and COVID-19: Role of insulin resistance as a risk factor for COVID-19 severity . Charitha Gangadharan, et al. World J Diabetes. 2021 Sep 15;12(9):1550-1562. PMC8472493, F2
Pathway figure: Diabetes and COVID-19: Role of insulin resistance as a risk factor for COVID-19 severity
